MNXR188027: reaction in the MetaNetX namespace

Reaction: phosphoinositol-alpha-mannoside (MNXM114715) + Alpha-hydroxyphytoceramides (MNXM726459) = MIPC (MNXM727369) + H2O (WATER)
Not balanced or not checked.
Compounds:
- phosphoinositol-alpha-mannoside (MNXM114715; metacycM:CPD-14767), C12H21O14P, charge -2, SMILES O=P([O-])([O-])O[C@H]1[C@H](O)[C@@H](O)[C@H](O[C@H]2O[C@H](CO)[C@@H](O)[C@H](O)[C@@H]2O)[C@@H](O)[C@H]1O
- Alpha-hydroxyphytoceramides (MNXM726459; seedM:cpd22362), C20H39NO5*2, charge 0, SMILES [*]CCCCCCCCCCCCCC[C@@H](O)[C@@H](O)[C@H](CO)NC(=O)[C@H]([*])O
- MIPC (MNXM727369; seedM:cpd27455), C32H60NO18P*, charge -1, SMILES [*][C@H](O)C(=O)N[C@@H](COP(=O)([O-])O[C@@H]1[C@H](O)[C@H](O)[C@@H](O)[C@H](O)[C@H]1O[C@@H]1O[C@H](CO)[C@@H](O)[C@H](O)[C@@H]1O)[C@H](O)[C@H](O)CCCCCCCCCCCCCC
- H2O (WATER; mnx:WATER), H2O, charge 0, SMILES [H]O[H]

The same reaction in each source database:
- ModelSEED rxn48475: H2O + MIPC = H+ + Alpha-hydroxyphytoceramides + D-mannosyl-1D-myo-inositol (1)-monophosphate
